Hypothetic pathways by which Pokemon regulates survivin expression
Pro-oncogene Pokemon promotes breast cancer progression by upregulating survivin expression. Xuyu Zu, et al. Breast Cancer Res. 2011;13(2):R26-R26. PMC3219187, Figure 5

Hypothetic pathways by which Pokemon regulates survivin expression. p53 suppresses survivin expression and induces cell apoptosis or senescence [,]. Pokemon activates survivin signaling by suppressing the ARF/p53 pathway []. The present study shows that Pokemon also enhances survivin expression via direct binding to its promoter, promoting breast oncogenesis.

Text mining of the figure suggests these Homo sapiens genes: BIRC5, ZBTB7A, TP53, MDM2, CDKN2A
